Pathway figure: Interaction among Beta-catenin, Lef/Tcf transcription factors, and VDR
Paper: Wnt/β-Catenin Signaling Pathway in Skin Carcinogenesis and Therapy. Jing Li, et al. Biomed Res Int. 2015;2015:964842. PMC4452418, Figure 2

Caption: Interaction among β-catenin, Lef/Tcf transcription factors, and VDR. The epidermal phenotypes and Wnt/VDR transcriptional activity of wild-type and VDR–/– mice are compared in the presence or absence of β-catenin activation in 4OHT-treated K14-ΔN-β-catenin-ER transgenic mice. EF: ectopic hair follicle; BCC: basal cell carcinoma. TCF/Lef and VDR are shown bound to DNA in the presence of transcriptional corepressors (R) or β-catenin. The vitamin D ligand is indicated by an asterisk [].
